GLP-1 secretion from intestine to portal vein
Organism: Homo sapiens. WikiPathways WP5446.
Classified as: glucose homeostasis pathway; enteroendocrine cell; diabetes mellitus pathway; type L enteroendocrine cell

Glucagon-like peptide-1 (GLP-1) is a short protein that suppresses feeding and helps manage glucose levels in diabetes.  It is encoded by the GCG gene.  This pathway depicts factors in GLP-1 secretion from L cells in the intestine into the portal vein, the primary entry port of digestion products into circulation.  This diagram is based on Figure 2 of Davis et al..

How the pathway is wired (the order is not curated; it follows the arrows of the diagram):
1. Sympathetic nervous system stimulates Alpha AR
2. Alpha AR stimulates GLP-1
3. GLP-1 leads to GLP-1 (dashed line)
4. GLP-1 leads to [Decrease hunger in hypothalamus]
5. GLP-1 leads to [Insulin secretion in pancreas]
6. Parasympathetic nervous system stimulates mAChR
7. mAChR stimulates GLP-1
8. (KATP channel, SLC2A2) stimulates GLP-1
9. GPCR:GNAQ:G-gamma:G-beta complex stimulates GLP-1 (stimulated by Ca²⁺)
10. (SGLT1 (SLC5A1), Na+ channel, Ca+ channel) stimulates GLP-1
11. GCG -> GLP-1 (transcription/translation) (catalysed by PCSK1)

Members (5): PCSK1, SLC5A1, SLC2A2, GCG, GNAQ

Compounds: Ca²⁺ (ChEBI 29108)

Linked pathways: Insulin secretion in pancreas; Decrease hunger in hypothalamus
Diagram labels: Intestine; Portal vein
Notes on components:
- PCSK1: "PC1/3" per main source
- Alpha AR: Alpha-andrenergic receptor
- mAChR: Muscarinic acetylcholine receptor
- GPCR: G protein-coupled receptor
- SLC2A2: "GLUT2" per main source
References:
- Davis EM et al. (2020) Glucagon-like peptide-1: Actions and influence on pancreatic hormone function Comprehensive Physiology. PMID 32163198